Reaction: H2O + 1D-myo-Inositol 2-phosphate <-> Phosphate + myo-Inositol (SABIO-RK)

Lilium longiflorum: inositol-phosphate phosphatase (EC 3.1.3.25). Source: myo-Inositol-1-Phosphatase from the Pollen of Lilium longiflorum Thunb (PMID 16662572).
  - H2O + 1D-myo-Inositol 2-phosphate => myo-Inositol + Phosphate; tissue pollen; cofactor Mg2+; pH 8.5, 37 °C; concentration(Mg2+) 0.004 M, Km(1D-myo-Inositol 2-phosphate) 0.000733 M